ICR1 (SGD:S000132612)
GO-CAM causal activity model. Organism: Saccharomyces cerevisiae S288C.

Annotated activities:
- ICR1 acts in regulation of transcription by RNA polymerase II [PMID 19805129]
- ICR1 has no recorded molecular function [GO_REF:0000015]
Other statements:
- ICR1 (located in nucleus) [PMID 19805129]